Protoheme degradation in Mus musculus (Mouse)

Class: Porphyrin-containing compound metabolism

Member: Biliverdin reductase A, gene Blvra, UniProt Q9CY64, EC 1.3.1.24
  (4Z,15Z)-bilirubin IXalpha + NAD(+) = biliverdin IXalpha + NADH + H(+) [RHEA:15797]
  (4Z,15Z)-bilirubin IXalpha + NADP(+) = biliverdin IXalpha + NADPH + H(+) [RHEA:15793]
  Cofactors: Zn(2+)
  Location: Cytoplasm, cytosol
  Function: Reduces the gamma-methene bridge of the open tetrapyrrole, biliverdin IXalpha, to bilirubin with the concomitant oxidation of a NADH or NADPH cofactor. Does not reduce bilirubin IXbeta (PubMed:29195835). Uses the reactants NADH or NADPH depending on the pH; NADH is used at the acidic pH range (6-6.9) and NADPH at the alkaline range (8.5-8.7) (By similarity). NADPH, however, is the probable reactant in biological systems (By similarity).
